One lipid class (a kind of Ganglioside GT2), from SwissLipids.
SMILES: [C@@H]1([C@@H]([C@H]([C@@H](O)[C@H](O1)CO)O)NC(C)=O)O[C@@H]2[C@H](O[C@]3(O[C@]([C@@H]([C@H](C3)O)NC(C)=O)([C@@H]([C@H](O[C@]4(O[C@]([C@@H]([C@H](C4)O)NC(C)=O)([C@@H]([C@@H](CO)O[C@]5(O[C@]([C@@H]([C@H](C5)O)NC(C)=O)([C@@H]([C@@H](CO)O)O)[H])C(=O)[O-])O)[H])C(=O)[O-])CO)O)[H])C(=O)[O-])[C@H]([C@H](O[C@@H]6[C@H](O[C@@H](OC[C@@H]([C@@H](/C=C/CCCCCCCCCCCCC)O)NC(=O)*)[C@@H]([C@H]6O)O)CO)O[C@@H]2CO)O

Together, these records describe Ganglioside GT2 (d18:1(4E)).